Beta-hexosaminidase (gene NAGZ, UniProt Q5PGT0, HMDBP13970); also called Beta-N-acetylhexosaminidase, N-acetyl-beta-glucosaminidase

Organism: Salmonella enterica subsp. enterica serovar Paratyphi A str. ATCC 9150
EC: 3.2.1.52
Specific function: Plays a role in peptidoglycan recycling by cleaving the terminal beta-1,4-linked N-acetylglucosamine (GlcNAc) from peptide-linked peptidoglycan fragments, giving rise to free GlcNAc, anhydro-N-acetylmuramic acid and anhydro-N-acetylmuramic acid-linked peptides.
Domains: Glyco_hydro_3 (PF00933)

Pathways
Amino sugar and nucleotide sugar metabolism (map00520); beta-Lactam resistance (map01501); peptidoglycan recycling

Gene Ontology
Biological process: carbohydrate metabolic process; regulation of cell shape; cell cycle; cell division; cell wall organization; peptidoglycan biosynthetic process; peptidoglycan turnover
Cellular component: cytoplasm
Molecular function: beta-N-acetylhexosaminidase activity; N-acetyl-beta-D-galactosaminidase activity

References
PMID 15531882